Pathway figure: Turnover of proteins in metabolic pathways in barley leaves
Paper: Proteins with High Turnover Rate in Barley Leaves Estimated by Proteome Analysis Combined with in Planta Isotope Labeling. Clark J. Nelson, et al. Plant Physiol. 2014 Sep;166(1):91-108. PMC4149734, F5
Automatic matches of the figure's words to Homo sapiens gene names (unchecked): AIR, POR, PGP, HPR

Caption: Turnover of proteins in metabolic pathways in barley leaves. A, Biosynthetic pathway for the cofactor TPP. NAD (NAD+), Cys, and Gly are converted to 4-methyl-5-(β-hydroxyethyl) thiazole phosphate (HET-P) via the rapidly degraded THI1. In the other branch of the pathway, another fast turnover enzyme, THIC, catalyzes the conversion of S-adenosyl Met (SAM), 5-aminoimidazole ribonucleotide (AIR), and hydroxymethylpyrimidine (HMP) to HMP phosphate (HMP-P), which is then converted to HMP pyrophosphate (HMP-PP). HET-P and HMP-PP are then converted to thiamine phosphate (Thiamine) and subsequently to TPP for use as an enzymatic cofactor. B, The tetrapyrrole biosynthetic pathway. In the top portion of the pathway, five proteins (glutamyl tRNA synthetase [tRNAGlu syn], Glu-1-semialdehyde aminomutase [GSA], porphobilinogen [PBG] deaminase, uroporyphrinogen [Uro] decarboxylase, and coprogen oxidase) all had fairly typical degradation rates. In the Mg2+ branch of the pathway, leading to chlorophyll biosynthesis, two of the most rapidly degraded proteins in the data set were observed, an -chelatase subunit (GUN5) and cyclase (CRD1), as well as . Also observed in this branch were a CHLM protein from the -protoporphyrin IX methyltransferase complex and another subunit of the magnesium chelatase complex (CHLI). One protein was classified as a heme-binding protein (SOUL) and involved in tetrapyrrole metabolism but has no clearly assigned function. C, Photorespiratory pathway. The oxygenic reaction of Rubisco leads to the formation of 2-phosphogycolate, which is converted to glycolate that is exported to the cytosol and enters peroxisomes, where it is oxidized to glyoxylate and aminated to Gly by the fast turnover of glycolate oxidase and Glu:glyoxylate aminotransferase (AT). After decarboxylation of Gly and the synthesis of Ser in mitochondria by the combined action of Gly decarboxylase (GDC) and Ser hydroxymethyltransferase (SHMT), the Ser reenters peroxisomes, where it is deaminated to hydroxypyruvate and reduced to glycerate by two rapidly degrading enzymes, Ser glyoxylate aminotransferase (SGAT) and hydroxypyruvate reductase (HPR). Glycerate is then returned to the chloroplast, where it is phosphorylated by glycerate kinase (GK) to reenter the Calvin cycle as 3-P-glycolate and then converted to glycolate by phosphoglycolate phosphatase (PGP).
